Ortholog: Mas-related G protein-coupled receptor member F
KEGG ortholog K08394
Symbol: MRGPRF

Functional classification:
* KEGG Orthology (KO) > Brite Hierarchies > Protein families: signaling and cellular processes > G protein-coupled receptors
* G protein-coupled receptors > Rhodopsin family > Others > Mas proto-oncogene and Mas-related (MRGs)

Genes in model organisms:
* Homo sapiens (human): MRGPRF
* Mus musculus (house mouse): Mrgprf
* Rattus norvegicus (rat): Mrgprf

Cross-references:
* TC: 9.A.14.13.7

References:
* Ross PC et al. RTA, a candidate G protein-coupled receptor: cloning, sequencing, and tissue distribution. Proc Natl Acad Sci U S A 87:3052-6 (1990) PMID:2109324
